Organism: Rhodopseudomonas palustris (strain BisB5)

Member: Phosphomethylpyrimidine synthase, gene thiC (RPD_3432), UniProt Q133T3, EC 4.1.99.17
  5-amino-1-(5-phospho-beta-D-ribosyl)imidazole + S-adenosyl-L-methionine = 4-amino-2-methyl-5-(phosphooxymethyl)pyrimidine + CO + 5'-deoxyadenosine + formate + L-methionine + 3 H(+) [RHEA:24840]
  Cofactors: [4Fe-4S] cluster
  Function: Catalyzes the synthesis of the hydroxymethylpyrimidine phosphate (HMP-P) moiety of thiamine from aminoimidazole ribotide (AIR) in a radical S-adenosyl-L-methionine (SAM)-dependent reaction.
  Evidence for the pathway: by sequence model
Member: Thiazole synthase, gene thiG (RPD_3430), UniProt Q133T5, EC 2.8.1.10
  [ThiS sulfur-carrier protein]-C-terminal-Gly-aminoethanethioate + 2-iminoacetate + 1-deoxy-D-xylulose 5-phosphate = [ThiS sulfur-carrier protein]-C-terminal Gly-Gly + 2-[(2R,5Z)-2-carboxy-4-methylthiazol-5(2H)-ylidene]ethyl phosphate + 2 H2O + H(+) [RHEA:26297]
  Location: Cytoplasm
  Function: Catalyzes the rearrangement of 1-deoxy-D-xylulose 5-phosphate (DXP) to produce the thiazole phosphate moiety of thiamine. Sulfur is provided by the thiocarboxylate moiety of the carrier protein ThiS. In vitro, sulfur can be provided by H(2)S.
  Evidence for the pathway: by sequence model

Pathway: thiamine diphosphate biosynthesis (cofactor biosynthesis) in Rhodopseudomonas palustris (strain BisB5).
